Organism: Homo sapiens

Receptors in cell-cell communication lists:
1. EPOR (Erythropoietin receptor): listed by Cellinker (via LIANA)

Ligand: IFNGR2
Protein name: Interferon gamma receptor 2